# Fomesafen
KEGG compound C18736

Properties
* Formula: C15H10ClF3N2O6S
* Exact mass: 437.99
* Mol weight: 438.7629

Classification
* Pesticides > Pesticides > Herbicides > Amide herbicides

Cross-references
* CAS: 72178-02-0
* PubChem: 124489410
* ChEBI: 81925
